Organism: Mus musculus

Ligands in cell-cell communication lists:
1. Npy (Pro-neuropeptide Y): listed by Baccin 2020, Cain 2020, CellChatDB v2, CellTalkDB, ConnectomeDB2025, LIANA mouse consensus, NeuronChatDB, NicheNet v1, OmniPath ligrecextra, Skelly 2018; NPY signalling; secreted signaling; KEGG: mmu04080; Neuropeptide; inferred from the human pair; stimulation; secreted ligand; curators' verdict: not expressed; PMID 9001438, 15966750, 7559383, 7592910, 8632753, 12007534, 9549761, 35507650, 36525977
2. Ppy (Pancreatic polypeptide prohormone): listed by Cain 2020, CellChatDB v2, CellTalkDB, ConnectomeDB2025, LIANA mouse consensus, NicheNet v1, OmniPath ligrecextra, Skelly 2018; NPY signalling; secreted signaling; KEGG: mmu04080; inferred from the human pair; predicted; PMID 15966750
3. Pyy (Peptide YY): listed by Baccin 2020, Cain 2020, CellChatDB v2, ConnectomeDB2025, LIANA mouse consensus, NicheNet v1, Skelly 2018, Yuzwa 2016; NPY signalling; secreted signaling; KEGG: mmu04080; inferred from the human pair; secreted ligand; curators' verdict: not expressed; PMID 11408607, 7592910, 8632753
4. Agt (Angiotensinogen): listed by NicheNet v1; predicted
5. Anxa1 (Annexin A1): listed by NicheNet v1; predicted
6. Apln (Apelin): listed by NicheNet v1; predicted
7. App (Amyloid-beta precursor protein): listed by NicheNet v1; predicted
8. C3 (Complement C3): listed by NicheNet v1; predicted
9. Ccl19 (C-C motif chemokine 19): listed by NicheNet v1; predicted
10. Ccl20 (C-C motif chemokine 20): listed by NicheNet v1; predicted
11. Ccl21a (C-C motif chemokine 21a): listed by NicheNet v1; predicted
12. Ccl25 (C-C motif chemokine 25): listed by NicheNet v1; predicted
13. Ccl28 (C-C motif chemokine 28): listed by NicheNet v1; predicted
14. Ccl5 (C-C motif chemokine 5): listed by NicheNet v1; predicted
15. Cort (Cortistatin): listed by NicheNet v1; predicted
16. Cxcl1 (Growth-regulated alpha protein): listed by NicheNet v1; predicted
17. Cxcl10 (C-X-C motif chemokine 10): listed by NicheNet v1; predicted
18. Cxcl11 (C-X-C motif chemokine 11): listed by NicheNet v1; predicted
19. Cxcl12 (Stromal cell-derived factor 1): listed by NicheNet v1; predicted
20. Cxcl13 (C-X-C motif chemokine 13): listed by NicheNet v1; predicted
21. Cxcl16 (C-X-C motif chemokine 16): listed by NicheNet v1; predicted
22. Cxcl2 (C-X-C motif chemokine 2): listed by NicheNet v1; predicted
23. Cxcl5 (C-X-C motif chemokine 5): listed by NicheNet v1; predicted
24. Cxcl9 (C-X-C motif chemokine 9): listed by NicheNet v1; predicted
25. Gal (Galanin peptides): listed by NicheNet v1; predicted
26. Gm13306: listed by NicheNet v1; predicted
27. H3BK86: listed by OmniPath ligrecextra; stimulation; PMID 8632753, 11408607, 7592910, 23597562, 36525977
28. Hc: listed by NicheNet v1; predicted
29. Hebp1 (Heme-binding protein 1): listed by NicheNet v1; predicted
30. Insl5 (Insulin-like peptide INSL5): listed by NicheNet v1; predicted
31. Kng1 (Kininogen-1): listed by NicheNet v1; predicted
32. Nms (Neuromedin-S): listed by NicheNet v1; predicted
33. Nmu (Neuromedin-U): listed by NicheNet v1; predicted
34. Npb (Neuropeptide B): listed by NicheNet v1; predicted
35. Npw: listed by NicheNet v1; predicted
36. Pdyn (Proenkephalin-B): listed by NicheNet v1; predicted
37. Penk (Proenkephalin-A): listed by NicheNet v1; predicted
38. Pf4 (Platelet factor 4): listed by NicheNet v1; predicted
39. Pmch (Pro-MCH): listed by NicheNet v1; predicted
40. Pnoc (Prepronociceptin): listed by NicheNet v1; predicted
41. Pomc (Pro-opiomelanocortin): listed by NicheNet v1; predicted
42. Ppbp: listed by NicheNet v1; predicted
43. Rln3 (Relaxin-3): listed by NicheNet v1; predicted
44. Saa1 (Serum amyloid A-1 protein): listed by NicheNet v1; predicted
45. Sst (Somatostatin): listed by NicheNet v1; predicted

Receptor: Npy2r
Protein name: Neuropeptide Y receptor type 2